8alpha-Hydroxygermacra-1(10),4,11(13)-trien-12-oate
KEGG compound C22051

Properties:
  Formula: C15H22O3
  Exact mass: 250.1569
  Mol weight: 250.33

Reactions:
  Germacrene A acid + [Reduced NADPH---hemoprotein reductase] + Oxygen <=> 8alpha-Hydroxygermacra-1(10),4,11(13)-trien-12-oate + [Oxidized NADPH---hemoprotein reductase] + H2O (R12273, EC 1.14.14.170)
  8alpha-Hydroxygermacra-1(10),4,11(13)-trien-12-oate <=> 8-epi-Inunolide + H2O (R12274, EC 1.14.14.170)

Cross-references:
  PubChem: 384585111
  ChEBI: 182507
